GRXCR1 (Homo sapiens): relations recorded in Comparative Toxicogenomics Database

GRXCR1 is affected by 4,4'-sulfonyldiphenol [PMID 31601247]; Arsenic [PMID 25304211]; all-trans-retinoic acid [PMID 23724009]; benzo[a]pyrene [PMID 27901495]; perfluorohexanesulfonic acid [PMID 25812627]; perfluorononanoic acid [PMID 25812627]; perfluorooctanoic acid [PMID 25812627]; rotenone [PMID 29955902].